Pathway figure: Unraveling the Rewired Metabolism in Lung Cancer Using Quantitative NMR Metabolomics
Paper: Unraveling the Rewired Metabolism in Lung Cancer Using Quantitative NMR Metabolomics. Karolien Vanhove, et al. Int J Mol Sci. 2022 May;23(10):5602. PMC9146819, F1
Possible Homo sapiens genes, matched automatically to the figure's text: ATP8A2, PKM, PKLR, AZU1, HDLBP, SLBP, STAM2, HEBP1, DECR1

Caption: Glucose metabolic pathways emanating from glycolysis involved in lung cancer cell metabolism. HBP (hexosamine biosynthesis), HK (hexokinase), OXPHOS (oxidative phosphorylation), PKM2 (pyruvate kinase isoform M2), PPP (pentose phosphate pathway), TCA (tricarboxylic acid) cycle. Original figure drawn with Biorender.
